Schematic to illustrate calcimimetic R-467 reversed Cd-induced signaling pathways, followed reinstated intracellular Ca2+ level and ROS generation, restored autophagic flux, alleviated cell apoptosis and stimulated cell proliferation
Activation of Ca2+-sensing receptor as a protective pathway to reduce Cadmium-induced cytotoxicity in renal proximal tubular cells. Jie Gu, et al. Sci Rep. 2018;8:1092. PMC5773512, F6

A schematic to illustrate calcimimetic R-467 reversed Cd-induced signaling pathways, followed reinstated intracellular Ca2+ level and ROS generation, restored autophagic flux, alleviated cell apoptosis and stimulated cell proliferation.

Text mining of the figure suggests these Homo sapiens genes: CD2, NPS, CASR
Text mining of the figure suggests these Mus musculus genes: Cd2, Nps, Casr
